Caption: HECT and RING/U-box single subunit E3 ubiquitin ligases. During the process of protein ubiquitination, ubiquitin forms an intermediate thioester linkage with HECT E3s before transfer to the lysine residue in the substrate protein. RING E3s do not form an intermediate with ubiquitin, rather, RING E3s provide a scaffold to support the direct transfer of ubiquitin from E2 to the substrate protein.
Paper: Plant ubiquitin-proteasome pathway and its role in gibberellin signaling. Feng Wang, et al. Cell Res. 2011 Sep;21(9):1286-1294. PMC3193469, F3
Pathway figure: HECT and RING/U-box single subunit E3 ubiquitin ligases
